# CCDC85B (coiled-coil domain containing 85B)

Organism: Homo sapiens
Source: CollecTRI2
Regulator class: candidate transcription cofactor
Content: signed links from curated resources and from text mining of abstracts (ExTRI2); counts in brackets are statements of an increase or a decrease

Activated targets (4):
- CCND1 (cyclin D1): ExTRI2; PMID 30242906
- GSK3B (glycogen synthase kinase 3 beta): ExTRI2; PMID 30242906
- MMP7 (matrix metallopeptidase 7): ExTRI2; PMID 30242906
- MYC (MYC proto-oncogene, bHLH transcription factor): ExTRI2; PMID 30242906

Repressed targets (2):
- SENP8 (SUMO peptidase family member, NEDD8 specific): ExTRI2; PMID 27010942
- CTNNB1 (catenin beta 1): ExTRI2 (2 up, 1 down); PMID 30242906, 27404227, 17873903
